Regulon: AAur_2567 regulon
Organism: Kocuria rhizophila DC2201
Source: RegPrecise 3
Regulator type: Transcription factor
Size: 3 genes in 1 operons
Method: comparative genomics reconstruction; positions are relative to the first gene's start codon
Biological process: Multidrug resistance; Multidrug efflux
Regulator family: GntR/Others
Regulator locus tag: KRH_20790
Regulog: AAur_2567 - Micrococcineae

Regulated operons:
- AAur_2567-lp_2743-lp_2744. Site: TGTGGTTCCTTAGTAAAGTAATGAACCAAG at -46 (score 6). Genes: AAur_2567 (KRH_20790): Transcriptional regulator, GntR family; lp_2743 (KRH_20780): ABC-type multidrug transport system, ATPase component; lp_2744 (KRH_20770): ABC-type multidrug transport system, permease component.
